Organism: Homo sapiens
Source: CellChatDB complex, pathway

Members (6):
1. PLXNA1, PLXNA2, PLXNA4, SEMA6A, SEMA6B, SEMA6D

Category: SEMA6